FGFR signaling pathway regulation
Fibroblast Growth Factor Receptor Functions in Glioblastoma. Ana Jimenez-Pascual, et al. Cells. 2019 Jul;8(7):715. PMC6678715, F4

FGFR signaling pathway regulation. FGFR signaling is negatively regulated, partly by CBL (inducing FGFR degradation after receptor internalization), by SEF, SPRY, MKP1, and MPK3 (which negatively regulate proliferation and survival related pathways). FGFRs can also regulate their own activation due to the autoinhibitory function of Ig-I. Image created with biorender.com.

Text mining of the figure suggests these Homo sapiens genes: SPRY3, IL17RD, SOS1, SPRY4, MAPK3, SPRY1, SPRY2, HRAS, KRAS, NRAS, DUSP1, DUSP6, PIK3CB, PIK3R6, PIK3R5, PIK3R4, PIK3CA, PIK3CD, MAPK1, BRAF, GRB2, MAP2K1, MAP2K2, PRKCD, PRKCE, PRKCG, PRKCH, PRKCI, PRKCQ, PRKCZ, PLCG1, PLCG2, ARAF, RAF1, GAB1, PRKD3, PRKCA, PRKCB, AKT1, SOS2, AKT2, AKT3, FRS2, CBL, PIK3R3, PIK3CG
